Reaction: hydrogencarbonate (MNXM1094693) [side 1] + Glutathionyl-leuc4 (MNXM162246) [side 1] + prostaglandin B1 (MNXM78287) [side 2] = hydrogencarbonate (MNXM1094693) [side 2] + Glutathionyl-leuc4 (MNXM162246) [side 2] + prostaglandin B1 (MNXM78287) [side 1]
Mass and charge balanced. Transport between compartments.

The same reaction in each source database:
- BiGG: Bicarbonate [extracellular] + Glutathionyl-leuc4 [extracellular] + Prostaglandin-b1 [cytosol] = Bicarbonate [cytosol] + Glutathionyl-leuc4 [cytosol] + Prostaglandin-b1 [extracellular]

Names: Resistance-Nodulation-Cell Division (RND)
EC numbers: 2.A.60.1.5
Source identifiers: BiGG r2263
MetaNetX MNXR106160
